Epigenetics in the Diagnosis and Therapy of Malignant Melanoma
Epigenetics in the Diagnosis and Therapy of Malignant Melanoma. Simeon Santourlidis, et al. Int J Mol Sci. 2022 Feb;23(3):1531. PMC8835790, F1

“One-carbon metabolism” [,] including the polyamine metabolic pathway []. Metabolites: 5-MTHF = 5-methyl tetrahydrofolate, 5,10-MTHF = 5,10-methylene tetrahydrofolate, CYS = cystathionine, dcSAM = decarboxylated S-adenosyl-L-methionine, HCY = homocysteine, MET = methionine, MTA = methylthioadenosine, SAM = S-adenosyl methionine, SAH = S-adenosyl homocysteine, THF = tetrahydrofolate. Enzymes: AHCY = adenosyl homocysteinase, AMD1 = adenosyl methionine decarboxylase, ARG1 = arginase 1, BHMT = betaine homocysteine S-methyltransferase, CBS = cystathionine ß-synthase, COMT = catechol-O methyltransferase, DNMT = DNA methyltransferase, GAMT = guanidinoacetate N-methyltransferase, GNMT = glycine methyltransferase, MAT = methionine adenosyl transferase, MTR = methionine synthase, MTHFR = methylene tetrahydrofolate reductase, MTRR = methionine synthase reductase, ODC1 = ornithine decarboxylase 1, SHMT = serine hydroxymethyl transferase, SMOX = spermine oxidase, SMS = spermine synthase, SRM = spermidine synthase Co-factors: B6 = vitamin B6, B12 = vitamin B12, UHRF1 = ubiquitin-like with PHD and ring-finger domains 1.

Automatic matches of the figure's words to Homo sapiens gene names (unchecked): MTHFR, MTR, MTRR, BHMT, CBS, AHCY, GAMT, COMT, GNMT, AMD1, UHRF1, MGMT, SRM, SMS, ARG1, ODC1, SMOX
